Biosynthesis of DPAn-3-derived maresins

Organism: Homo sapiens
Source: Reactome R-HSA-9026290; GO: lipoxygenase pathway (GO:0019372)

The polyunsaturated fatty acid (PUFA) ω-3 cis-7,10,13,16,19-docosapentaenoic acid (DPAn-3) is an intermediate in the biosynthesis of docosahexaenoic acid (DHA) from eicosapentaenoic acid (EPA) and is also a precursor for the production of novel bioactive mediators.The proposed biosynthesis of maresins derived from DPAn-3 is described here (Dalli et al. 2013, Hansen et al. 2017, Vik et al. 2017). 12-lipoxygenase oxygenates DPAn-3 to its 14(S) hydroperoxy epimer from which maresins are formed via a combination of oxygenation, reduction and hydrolysis reactions (Dalli et al. 2013). The products of the ω-3 isomer were characterised based on docosahexaenoic acid (DHA)-derived maresins (Serhan et al. 2015) and were demonstrated to have similar potent systemic anti-inflammatory and tissue protective actions as DHA-derived specialised proresolving mediators (SPMs) (Dalli et al. 2013). The same biosynthetic route as DHA-derived SPMs is probably how DPAn-3 products are also formed (Dalli et al. 2013).
Evidence (PubMed): 25139562, 28408222, 23736886

Part of: Biosynthesis of DPAn-3 SPMs

Steps in order:

Step 1. ALOX12:Fe2+ oxidises DPAn-3 to 14(S)-Hp-DPAn-3
Reaction: DPAn-3 + O2 → 14(S)-Hp-DPAn-3
Compartment: cytosol
Enzyme or catalyst: ALOX12:Fe2+, arachidonate 12(S)-lipoxygenase activity (EC 1.13.11.31)
In a parallel pathway to 15-lipoxygenase-initiated protectin formation from ω-3 docosapentaenoic acid (DPAn-3), 12-lipoxygenase can also oxygenate DPAn-3 to form 14(S)-hydroperoxy-docosapentaenoic acid (14(S)-Hp-DPAn-3) (Dalli et al. 2013). This intermediate is the precursor for DPA-n-3-derived maresins.
Where:
  DPAn-3 = (7Z,10Z,13Z,16Z,19Z)-docosapentaenoate
  14(S)-Hp-DPAn-3 = (7Z,10Z,12E,14S,16Z,19Z)-14-hydroperoxydocosapentaenoate
  ALOX12:Fe2+ = complex of ALOX12, Fe2+
Evidence (PubMed): 23736886
Followed by: step 2

Step 2. ALOX12:Fe2+ dehydrogenates 14(S)-Hp-DPAn-3 to 13,14-epoxy-DPAn-3
Reaction: 14(S)-Hp-DHA + NADP+ → NADPH + 13,14(S)-epoxy-DPAn-3
Compartment: cytosol
Enzyme or catalyst: ALOX12:Fe2+, arachidonate 12(S)-lipoxygenase activity (EC 1.13.11.31)
In a reaction scheme that could be similar to the one for DHA-derived maresins, a lipoxygenase mediates the abstraction of hydrogen from 14(S)-hydroperoxy-docosapentaenoic acid (14(S)-Hp-DPAn-3) to form the epoxy product 13,14(S)-epoxy-docosapentaenoic acid (13,14(S)-epoxy-DPAn-3) (Dalli et al. 2013). If, as assumed, DPA metabolism follows the same path as for DHA metabolism, the lipoxygenase could be 12-lipoxygenase (ALOX12).
Where:
  14(S)-Hp-DHA = (4Z,8E,10Z,12E,14S,16Z,19Z)-14-hydroperoxydocosahexaenoate
  13,14(S)-epoxy-DPAn-3 = (7Z,9E,11E,16Z,19Z)-13,14-epoxydocosapentaenoate
Evidence (PubMed): 23736886
Followed by: step 4, step 3

Step 3. ALOX5 oxidises 14(S)-Hp-DPAn-3 to MaR3n-3 DPA
Reaction: O2 + 14(S)-Hp-DPAn-3 → MaR3n-3 DPA
Compartment: cytosol
Enzyme or catalyst: ALOX5(1-674), oxidoreductase activity, acting on single donors with incorporation of molecular oxygen (EC 1.13)
In an alternative reaction to epoxidation, 14(S)-hydroperoxy-docosapentaenoic acid (14(S)-HpDPAn-3) can undergo a second oxygenation at the ω-1 position to yield 14(S), 21-dihydroxy-docosapentaenoic acid (MaR3n-3 DPA) (Dalli et al. 2013). MaR3n-3 DPA is named after maresin-1 (derived from DHA) as they share an alcohol group at C14 and is proposed to possess similar anti-inflammatory and proresolving potency and activity as maresin-1. With human leukocytes this n-3 DPA-SPM reduced neutrophil chemotaxis, adhesion and enhanced macrophage phagocytosis (Dalli et al. 2013, Vik et al. 2017). If, as assumed, DPA metabolism follows the same path as DHA metabolism, the lipoxygenase could be the dual-functional 5-lipoxygenase (ALOX5).
Where:
  MaR3n-3 DPA = 14(S),21-dihydroxy-(7Z,10Z,12E,16Z,19Z)-docosapentaenoate
Evidence (PubMed): 28408222, 23736886
Followed by: step 5

Step 4. Epoxide hydrolase hydrolyses 13,14-epoxy-DPAn-3 to MaR1n-3 DPA or MaR2n-3 DPA
Reaction: 13,14(S)-epoxy-DPAn-3 + H2O → MaR1n-3 DPA, MaR2n-3 DPA
Compartment: cytosol
Enzyme or catalyst: Epoxide hydrolase, epoxide hydrolase activity (EC 3.3.2.10)
In a reaction scheme similar to the one for DHA-derived maresins, 13,14(S)-epoxy-docosapentaenoic acid (13,14(S)-epoxy-DPAn-3) can be hydrolysed by an epoxide hydrolase to form either 7(R),14(S)-dihydroxy-docosapentaenoic acid (MaR1n-3 DPA) or 13,14(S)-dihydroxy-docosapentaenoic acid (MaR2n-3 DPA) (Dalli et al. 2013). MaR1n-3 DPA and MaR2n-3 DPA are named after maresin-1 (derived from DHA) as they share an alcohol group at C14 and are proposed to possess similar anti-inflammatory and proresolving potency and activity as maresin-1. With human leukocytes these n-3 DPA-SPMs reduced neutrophil chemotaxis, adhesion and enhanced macrophage phagocytosis (Dalli et al. 2013, Vik et al. 2017). The total chemical synthesis of MaR1n-3 DPA had been reported for the first time in 2014 (Tungen et al. 2014).
Where:
  MaR1n-3 DPA, MaR2n-3 DPA = any of MaR1n-3 DPA, MaR2n-3 DPA
  MaR1n-3 DPA = (7R,14S)-dihydroxy-(8E,10E,12Z,16Z,19Z)-docosapentaenoate
  MaR2n-3 DPA = 13,14(S)-dihydroxy-(7Z,9E,11E,16Z,19Z)-docosapentaenoate
Evidence (PubMed): 25225129, 28408222, 23736886
Followed by: step 5

Step 5. DPAn-3 maresins translocate from cytosol to extracellular region
Reaction: DPAn-3 maresins [cytosol] → DPAn-3 maresins [extracellular region]
To produce their pro-resolving effects, DPAn-3 derived maresins (MaR1n-3DPA, MaR2n-3DPA and MaR3n-3DPA) are released into the exudate of local inflammation sites (Dalli et al. 2013, Vik et al. 2017). The mechanism of translocation is unknown.
Where:
  DPAn-3 maresins = any of MaR3n-3 DPA, MaR1n-3 DPA, MaR2n-3 DPA
Evidence (PubMed): 28408222, 23736886

Genes (2): ALOX12, ALOX5